# N6,N6,O-Tridemethylpuromycin-5'-phosphate
KEGG compound C07027

Properties:
  Formula: C19H24N7O8P
  Exact mass: 509.1424
  Mol weight: 509.41

Reactions:
  3'-Amino-3'-deoxy-AMP + L-Tyrosine <=> N6,N6,O-Tridemethylpuromycin-5'-phosphate (R05671)
  N6,N6,O-Tridemethylpuromycin-5'-phosphate + Acetyl-CoA <=> N-Acetyl-N6,N6,O-tridemethylpuromycin-5'-phosphate + CoA (R05672, EC 2.3.-.-)

Pathways:
  Biosynthesis of various antibiotics (map00998)
  Metabolic pathways (map01100)
  Biosynthesis of secondary metabolites (map01110)

Modules:
  Puromycin biosynthesis, ATP => puromycin (M00889)

Cross-references:
  PubChem: 9239
  ChEBI: 27830
  J-GLOBAL: J2.764.875D
